Extracellular exchange in Escherichia coli str. K-12 substr. MG1655
Subsystem of Ecoli-GEM, a genome-scale metabolic model of Escherichia coli str. K-12 substr. MG1655. It holds 331 reactions.

Boundary reactions, extracellular space, leaves the system: (R)-Propane-1,2-diol; (S)-Propane-1,2-diol; 1,4-alpha-D-glucan; 1,5-Diaminopentane; 2',3'-Cyclic AMP; 2',3'-Cyclic CMP; 2',3'-Cyclic GMP; 2',3'-Cyclic UMP; 2,3-diaminopropionate; Meso-2,6-Diaminoheptanedioate; 2-Dehydro-3-deoxy-D-gluconate; 2 Deoxy D glucose; 3,4-Dihydroxyphenylacetaldehyde; 3 AMP; 3 CMP; Guanosine 3 phosphate; 3-hydroxycinnamic acid; 3-Hydroxypropanoate; 3-(3-hydroxy-phenyl)propionate; 3 UMP; 4-Aminobutanoate; 4-aminobenzoyl-glutamate; 4-Hydroxyphenylacetaldehyde; 5-Dehydro-D-gluconate; 5-Methylthio-D-ribose; L-alanine-D-glutamate-meso-2,6-diaminoheptanedioate-D-alanine; L-alanine-D-glutamate-meso-2,6-diaminoheptanedioate; L-alanine-D-glutamate; L-alanine-L-glutamate; Acetate; Acetoacetate; Acetaldehyde; N-Acetyl-D-galactosamine 1-phosphate; N-Acetyl-D-galactosamine; N-Acetyl-D-glucosamine 1-phosphate; N-Acetyl-D-glucosamine; N-Acetyl-D-mannosamine; N-Acetylmuramate; N-Acetylneuraminate; O-Acetyl-L-serine; Adenine; Adenosine; Adenosylcobalamin; Silver; Agmatine; 2-Oxoglutarate; Beta-Alanine; D-Alanine; L-Alanine; D-Alanyl-D-alanine; D-Allose; Allantoin; AMP; N-Acetyl-D-glucosamine(anhydrous)N-Acetylmuramic acid; L-Arabinose; Arbutin; Aerobactin minus Fe3; Aerobactin; L-Arginine; L-Ascorbate; L-Asparagine; Arsenite; L-Aspartate; Biotin; Butyrate (n-C4:0); Butanesulfonate; Cobinamide; Cob(I)alamin; Cadmium; Cellobiose; Cys Gly; Methane; Choline; N,N'-diacetylchitobiose; Citrate; Chloramphenicol; CMP; Coprogen; Coprogen unloaded (no Fe(III)); D-Carnitine; L-Carnitine; Cesium ion; Cytosine; Cu+; Hydrogen cyanide; Cyanate; D-Cysteine; L-Cysteine; Cytidine; Deoxyadenosine; DAMP; Decanoate (n-C10:0); DCMP; Deoxycytidine; Dodecanoate (n-C12:0); DGMP; Deoxyguanosine; Dihydroxyacetone; 2,3-Dihydroxypropane-1-sulfonate; DIMP C10H12N4O7P; Deoxyinosine; Dimethyl sulfide; Dimethyl sulfoxide; Dopamine; Doxorubicin; DTMP; DUMP; Deoxyuridine; D-Xylonate; (enterobacterial common antigen)x4 core oligosaccharide lipid A; Phosphoethanolamine KDO(2)-lipid (A); Enterochelin; Ethanolamine; Ethanesulfonate; Ethanol; D-Fructose 6-phosphate; Flavin adenine dinucleotide oxidized; Formaldehyde; Fe(III)dicitrate; Ferric 2,3-dihydroxybenzoylserine; Fe(III)hydroxamate; Fe(III)hydoxamate, unloaded; Ferrichrome; Ferrichrome minus Fe(III); Fe-enterobactin; Generic ferrioxamine-Fe-III; Ferroxamine minus Fe(3); FMN; Formate; D-Fructose; Fructoselysine; D-Fructuronate; L-Fucose; Fumarate; Fusidic acid; D-Glucose 1-phosphate; Sn-Glycero-3-phosphocholine; Sn-Glycero-3-phosphoethanolamine; Glycerophosphoglycerol; Sn-Glycero-3-phospho-1-inositol; Glycerophosphoserine; D-Glucose 6-phosphate; Alpha-D-Galactose 1-phosphate; Beta D-Galactose; D-Galactose; D-Galactarate; D-Galactonate; L-Galactonate; Galactitol; D-Galacturonate.

Boundary reactions, extracellular space, leaves the system: D-Glucosamine 6-phosphate; D-Glucosamine; Gamma-butyrobetaine; GDP; D-Gluconate; D-Glucarate; D-Glucuronate 1-phosphate; D-Glucuronate; L-Glutamine; L-Glutamate; Glycine; D-Glyceraldehyde; Glycine betaine; Glycerol 2-phosphate; Glycerol 3-phosphate; (R)-Glycerate; Glycerol; Glycolate; GMP; Guanosine; Oxidized glutathione; Reduced glutathione; GTP; Guanine; Hydrogen; Hydrogen peroxide; Hydrogen sulfide; Hepta-acylated core oligosaccharide lipid A (E. coli); Hepta-acylated KDO(2)-lipid (A); Hexadecanoate (n-C16:0); Hexadecenoate (n-C16:1); Mercury charged 2; L-Histidine; L-Homoserine; Hexanoate (n-C6:0); Hypoxanthine; L-Idonate; L-Isoleucine; IMP; Indole; Myo-Inositol; Inosine; Isethionic acid; D-Lactate; L-Lactate; Lactose; L-Leucine; Lipoate; L-Lysine; L-Lyxose; D-Malate; L-Malate; Maltose; Maltohexaose; Maltopentaose; Maltotriose; Maltotetraose; D-Mannose 6-phosphate; D-Mannose; 2(alpha-D-Mannosyl)-D-glycerate; Melibiose; Methanol; Methylphosphonic acid; D-Methionine; L-Methionine; 1-O-methyl-Beta-D-glucuronate; L-methionine-R-sulfoxide; L-Methionine Sulfoxide; Minocycline; Myo-Inositol hexakisphosphate; S-Methyl-L-methionine; D-Mannitol; Methanesulfonate; (2R,4S)-2-methyl-2,3,3,4-tetrahydroxytetrahydrofuran; Nitrous oxide; Nicotinate; NMN; Nitrite; Nitrate; Nitric oxide; Novobiocin; Superoxide anion; Octadecanoate (n-C18:0); Octadecenoate (n-C18:1); Octanoate (n-C8:0); Ornithine; Orotate; Phenylacetaldehyde; Phenethylamine; L-Phenylalanine; Protoheme; (R)-Pantothenate; Propionate (n-C3:0); Propanal; Phenylpropanoate; Phosphonate; L-Proline; L-Prolinylglycine; Psicoselysine; O-Phospho-L-serine; Putrescine; Pyridoxamine; Pyridoxal; Pyridoxine; Pyruvate; Quinate; Alpha-D-Ribose 5-phosphate; Rifampin; D-Ribose; L-Rhamnose; D-Sorbitol; D-Serine; L-Serine; Shikimate; Sulfur dioxide; Sulfite; Spermidine; Sulphoquinovose; Succinate; Sucrose; Sulfoacetate; D-tartrate; L-tartrate; Taurine; Thiocyanate; Thiamin; L-Threonine; L-Threonine O-3-phosphate; Thymine; Thymidine; Trimethylamine; Trimethylamine N-oxide; Trehalose; L-Tryptophan; Thiosulfate; Tetradecanoate (n-C14:0); Tetradecenoate (n-C14:1); Tetracycline; Tyramine; L-Tyrosine; Phosphotyrosine; UDP-N-acetyl-D-glucosamine; UDP-N-acetyl-D-galactosamine; UDPglucose; UDPgalactose; UDP-D-glucuronate; UMP; Uracil; Urate; Urea.

Boundary reactions, extracellular space, leaves the system: Uridine; L-Valine; Xanthine; Xanthosine 5'-phosphate; Xanthosine; D-Xylose; L-Xylulose.

Boundary reactions, extracellular space, both ways: Calcium; Chloride; CO2; Co2+; Copper; Fe2+; Iron (Fe3+); D-Glucose; H2O; H+; Potassium; Magnesium; Manganese; Molybdate; Sodium; Ammonium; Nickel; O2; Phosphate; Selenate; Selenite; Sulfate; Tungstate; Zinc.